1D-myo-inositol 1,3,4-trisphosphate(6-) (Homo sapiens): relations recorded in HumanCyc
These relations were computed from reaction records, so a cited paper may support only one of the underlying steps.

1D-myo-inositol 1,3,4-trisphosphate(6-) is used to produce 1D-myo-inositol 1,3-biphosphate(4-); 1D-myo-inositol 3,4-biphosphate(4-).